MNXR146379: Sphingoid base phosphate phosphatase phytosphingosine 1 phosphate endoplasmic reticulum

Reaction: (4R)-hydroxysphinganine 1-phosphate + H2O = Phytosphingosine + phosphate
Not balanced or not checked.
Compounds:
- (4R)-hydroxysphinganine 1-phosphate (MNXM1104415; chebi:64795), C18H39NO6P, charge -1, SMILES CCCCCCCCCCCCCC[C@@H](O)[C@@H](O)[C@@H]([NH3+])COP(=O)([O-])[O-]
- H2O (WATER; mnx:WATER), H2O, charge 0, SMILES [H]O[H]
- Phytosphingosine (MNXM1104920; biggM:psphings)
- phosphate (MNXM9; chebi:43474), HO4P, charge -2, SMILES [H]OP(=O)([O-])[O-]
EC numbers: 3.1.3

The same reaction in each source database:
- BiGG SBPP2: Phosphate + Phytosphingosine C18H40NO3 = H2O H2O + Phytosphingosine 1 phosphate C18H39NO6P
- BiGG SBPP2er (Sphingoid base phosphate phosphatase phytosphingosine 1 phosphate endoplasmic reticulum): Phosphate + Phytosphingosine C18H40NO3 = H2O H2O + Phytosphingosine 1 phosphate C18H39NO6P
